MIBiG BGC0000378: Kutzneride 1, Kutzneride 2, Kutzneride 3, Kutzneride 4 and 4 more

Organism: Kutzneria sp. 744 (NCBI taxon 345341)
Biosynthetic class: NRPS, Type I
Locus: EU074211.1
Annotation: completeness unknown, quality questionable.

Compounds
- Kutzneride 1: C37H49Cl2N7O12, 853.2816 Da; SMILES CC1(CC1)[C@@H]2C(=O)O[C@H](C(=O)N3[C@@H](CCCN3)C(=O)N[C@H](C(=O)N[C@@H](C(=O)N4[C@@H](C[C@@]5([C@H]4NC6=C5C=CC(=C6Cl)Cl)O)C(=O)N2)[C@H](CC(=O)O)O)COC)C(C)(C)C; structure evidence: NMR [doi:10.1021/np050378g]; database ids npatlas:NPA008401
- Kutzneride 2: C37H48Cl3N7O12, 887.2427 Da; SMILES CC1(CC1)[C@@H]2C(=O)O[C@H](C(=O)N3[C@@H](C[C@H](CN3)Cl)C(=O)N[C@H](C(=O)N[C@@H](C(=O)N4[C@@H](C[C@@]5([C@H]4NC6=C5C=CC(=C6Cl)Cl)O)C(=O)N2)[C@H](CC(=O)O)O)COC)C(C)(C)C; structure evidence: NMR [doi:10.1021/np050378g]; database ids npatlas:NPA015447
- Kutzneride 3: C37H49Cl2N7O12, 853.2816 Da; SMILES CC1(CC1)[C@@H]2C(=O)O[C@H](C(=O)N3[C@@H](CCCN3)C(=O)N[C@H](C(=O)N[C@@H](C(=O)N4[C@@H](C[C@@]5([C@H]4NC6=C5C=CC(=C6Cl)Cl)O)C(=O)N2)[C@@H](CC(=O)O)O)COC)C(C)(C)C; bioactivity: antifungal; structure evidence: NMR [doi:10.1021/np050378g]; database ids npatlas:NPA013858
- Kutzneride 4: C37H47Cl2N7O12, 851.2660 Da; SMILES CC1(CC1)[C@@H]2C(=O)O[C@H](C(=O)N3[C@@H](CCC=N3)C(=O)N[C@H](C(=O)N[C@@H](C(=O)N4[C@@H](C[C@@]5([C@H]4NC6=C5C=CC(=C6Cl)Cl)O)C(=O)N2)[C@@H](CC(=O)O)O)COC)C(C)(C)C; bioactivity: antifungal; structure evidence: NMR [doi:10.1021/np050378g]; database ids npatlas:NPA007816
- Kutzneride 5: C36H47Cl2N7O12, 839.2660 Da; SMILES CC(C)[C@H]1C(=O)N2[C@@H](CCCN2)C(=O)N[C@H](C(=O)N[C@@H](C(=O)N3[C@@H](C[C@@]4([C@H]3NC5=C4C=CC(=C5Cl)Cl)O)C(=O)N[C@@H](C(=O)O1)C6(CC6)C)[C@@H](CC(=O)O)O)COC; structure evidence: NMR [doi:10.1021/np0604331]; database ids npatlas:NPA009033
- Kutzneride 6: C37H47Cl2N7O13, 867.2609 Da; SMILES CC1(CC1)[C@@H]2C(=O)O[C@H](C(=O)N3[C@@H](CC(C=N3)O)C(=O)N[C@H](C(=O)N[C@@H](C(=O)N4[C@@H](C[C@@]5([C@H]4NC6=C5C=CC(=C6Cl)Cl)O)C(=O)N2)[C@@H](CC(=O)O)O)COC)C(C)(C)C; structure evidence: NMR [doi:10.1021/np0604331]; database ids npatlas:NPA005463
- Kutzneride 7: C36H47Cl2N7O12, 839.2660 Da; SMILES CC(C)[C@H]1C(=O)N2[C@@H](CCCN2)C(=O)N[C@H](C(=O)N[C@@H](C(=O)N3[C@@H](C[C@@]4([C@H]3NC5=C4C=CC(=C5Cl)Cl)O)C(=O)N[C@@H](C(=O)O1)C6(CC6)C)[C@H](CC(=O)O)O)COC; structure evidence: NMR [doi:10.1021/np0604331]; database ids npatlas:NPA016383
- Kutzneride 8: C37H48Cl3N7O12, 887.2427 Da; SMILES CC1(CC1)[C@@H]2C(=O)O[C@H](C(=O)N3[C@@H](CC(CN3)Cl)C(=O)N[C@H](C(=O)N[C@@H](C(=O)N4[C@@H](C[C@@]5([C@H]4NC6=C5C=CC(=C6Cl)Cl)O)C(=O)N2)[C@@H](CC(=O)O)O)COC)C(C)(C)C; bioactivity: anti-Gram-negative, anti-Gram-positive; structure evidence: NMR [doi:10.1021/np0604331]; database ids npatlas:NPA008717

Genes, in cluster order
- ABV56606.1 (240 aa, - strand): regulator. predicted role: biosynthetic; domains LmbU
- ABV56605.1 (328 aa, - strand): ornithine cyclodeaminase. predicted role: biosynthetic, additional
- ABV56604.1 (597 aa, + strand): adenylation domain protein. predicted role: biosynthetic; domain order AMP-binding - PCP
- ABV56603.1 (635 aa, + strand): radical-SAM. predicted role: other
- ABV56602.1 (385 aa, + strand): acyl-CoA-like dehydrogenase. predicted role: biosynthetic, additional; domains Acyl-CoA_dh_N, Acyl-CoA_dh_M, Acyl-CoA_dh_1
- ABV56601.1 (224 aa, + strand): thioesterase. predicted role: biosynthetic, additional; domain order Thioesterase
- ABV56600.1 (213 aa, + strand): regulator. predicted role: biosynthetic, additional; domains KtzT
- ktzS (ABV56599.1; 174 aa, - strand): KtzS. predicted role: biosynthetic, additional
- ktzR (ABV56598.1; 505 aa, - strand): KtzR. predicted role: biosynthetic, additional; domains Trp_halogenase
- ktzQ (ABV56597.1; 533 aa, + strand): KtzQ. predicted role: biosynthetic, additional; domains Trp_halogenase
- ktzP (ABV56596.1; 334 aa, + strand): alpha-ketoglutarate dependent PCP-bound L-glutamate 3-hydroxylase. predicted role: biosynthetic, additional; domain order TauD
- ktzO (ABV56595.1; 323 aa, + strand): alpha-ketoglutarate dependent PCP-bound L-glutamate 3-hydroxylase. predicted role: biosynthetic, additional; domain order TauD
- ktzN (ABV56594.1; 554 aa, - strand): KtzN. predicted role: biosynthetic, additional; domain order AMP-binding
- ktzM (ABV56593.1; 396 aa, + strand): KtzM. predicted role: biosynthetic, additional; domains p450
- ktzL (ABV56592.1; 340 aa, + strand): KtzL. predicted role: biosynthetic, additional
- ktzK (ABV56591.1; 222 aa, + strand): KtzK. predicted role: regulatory
- ktzJ (ABV56590.1; 71 aa, - strand): KtzJ. predicted role: biosynthetic, additional
- ktzI (ABV56589.1; 424 aa, - strand): KtzI. predicted role: biosynthetic, additional; domains Orn_monoox
- ktzH (ABV56588.1; 5260 aa, - strand): KtzH. predicted role: biosynthetic; domain order Condensation_LCL - AMP-binding - PCP - Epimerization - TIGR01720 - Cglyc - AMP-binding - PCP - Condensation_LCL - PCP - Epimerization - TIGR01720 - Cglyc - AMP-binding - PCP - Thioesterase
- ktzG (ABV56587.1; 1273 aa, - strand): KtzG. predicted role: biosynthetic, additional; domain order AMP-binding - PKS_KR - PCP
- ktzF (ABV56586.1; 250 aa, - strand): KtzF. predicted role: biosynthetic, additional; domain order Thioesterase
- ktzE (ABV56585.1; 1643 aa, - strand): KtzE. predicted role: biosynthetic; domain order AMP-binding - PCP - Epimerization - TIGR01720 - Condensation_DCL - PCP
- ktzD (ABV56584.1; 321 aa, + strand): KtzD. predicted role: biosynthetic, additional; domains PhyH
- ktzC (ABV56583.1; 90 aa, + strand): KtzC. predicted role: biosynthetic, additional; domain order PCP
- ktzB (ABV56582.1; 531 aa, + strand): KtzB. predicted role: biosynthetic, additional; domain order AMP-binding
- ktzA (ABV56581.1; 381 aa, + strand): KtzA. predicted role: biosynthetic, additional; domains Acyl-CoA_dh_N, Acyl-CoA_dh_M, Acyl-CoA_dh_1
- ABV56580.1 (344 aa, + strand): transporter. predicted role: transport
- ABV56579.1 (781 aa, - strand): penicillin acylase
- ABV56578.1 (408 aa, - strand): permease. predicted role: transport

Assembly line
Modules named Unk have no recorded position, so they may be out of order or listed twice.
Module Unk01 on ktzB (NRPS type1): adenylation selecting isoleucine, valine, leucine, allo-isoleucine [Structure-based inference; ATP-PPi exchange assay]
Module Unk02 on ktzE (NRPS type1): adenylation selecting 2-(1-methylcyclopropyl)-D-glycine [Structure-based inference [PMID 17940045]]
Module Unk03 on ktzG (NRPS type1): adenylation selecting 2-ketoisovaleric acid, 2-ketobutyric acid [Structure-based inference; ATP-PPi exchange assay]
Module Unk04 on ktzH (NRPS type1): adenylation selecting piperazic acid [Structure-based inference; Knock-out studies]
Module Unk05 on ktzH (NRPS type1): adenylation selecting serine [Structure-based inference; Heterologous expression]
Module Unk06 on ktzH (NRPS type1): adenylation selecting 6,7-dichlorotryptophan [Structure-based inference; Heterologous expression; Homology]
Module Unk07 on ktzN (NRPS type1): adenylation selecting glutamic acid, aspartic acid [ATP-PPi exchange assay; Structure-based inference]

Enzyme order: ktzH+ktzO => NRPS-loaded threo-hydroxy-L-glutamate [doi:10.1021/ja9054417]
Enzyme order: ktzH+ktzP => NRPS-loaded erythro-hydroxy-L-glutamate [doi:10.1021/ja9054417]

References: PMID 17940045, doi:10.1021/ja9054417, doi:10.1021/np050378g, doi:10.1021/np0604331